Akkermansia muciniphila inhibits tryptophan metabolism via the AhR/Beta-catenin signaling pathway to counter the progression of colorectal cancer
Akkermansia muciniphila inhibits tryptophan metabolism via the AhR/β-catenin signaling pathway to counter the progression of colorectal cancer. Lu Zhang, et al. Int J Biol Sci. 2023;19(14):4393-4410. PMC10535706, F8

Schematic diagram of A. muciniphila through Tryptophan metabolism mediated AhR/β-catenin pathway inhibit colorectal carcinogenesis. Gut microbes synthesize Trp outside cells. Trp enters IECs through various amino acid transporters and is metabolized endogenously: TPH1 (or TPH2 in the periphery) is the rate-limiting enzyme in conversion to 5-HT, and IDO and TDO enzymes convert Trp into Kyn. Kyn functions as a ligand for the transcription factor AhR that translocates into the nucleus. AhR induced Wnt/β-catenin activation and transcription factor TCF/LEF activity and promotes IECs turn into tumorigenesis.

Candidate Homo sapiens genes, from OCR of the figure and alias matching: TPH1, AHR, CTNNB1, ID2
